Curated chemical-gene interactions, Comparative Toxicogenomics Database
Organism: Mus musculus

Effects on cell and tissue processes:
- the compound inhibits the reaction [[9-cis-retinal results in increased cellular response to high light intensity] which results in increased cell death], in Photoreceptor Cells, Cell Line (PMID 24519941)

Compound: Khellin (MeSH D007666)
